# Collectin-12 (gene COLEC12, UniProt A6QP79, BMDBP01616)

Organism: Bos taurus
Type: enzyme
General function: Secondary metabolites biosynthesis, transport and catabolism
Specific function: Scavenger receptor that displays several functions associated with host defense. Promotes binding and phagocytosis of Gram-positive, Gram-negative bacteria and yeast. Mediates the recognition, internalization and degradation of oxidatively modified low density lipoprotein (oxLDL) by vascular endothelial cells. Binds to several carbohydrates including Gal-type ligands, D-galactose, L- and D-fucose, GalNAc, T and Tn antigens in a calcium-dependent manner and internalizes specifically GalNAc in nurse-like cells. Binds also to sialyl Lewis X or a trisaccharide and asialo-orosomucoid (ASOR) (By similarity).

## Associated metabolites
D-Galactose; L-Fucose; N-Acetylgalactosamine; Sucrose; Calcium; Lewis X trisaccharide